A drug

Efficacy
- Antidiabetic, Insulin receptor agonist

Targets
- INSR (CD220)

Pathways of the targets
- Insulin signaling pathway (hsa04910)

Interactions
- CYP induction: CYP1A2

Class
- Antidiabetic agent
- DG01636  Insulin preparation
- DG01802  Human insulin
- Metabolizing enzyme inducer
- DG01637  CYP1A2 inducer

Name of this drug: Insulin zinc, prompt (USP)
KEGG drug D04550
Also called: Semilente iletin (TN)

Classification
- Drug groups > Antidiabetic agent > DG01636  Insulin preparation > DG01802  Human insulin
- Drug groups > Metabolizing enzyme inducer > DG01637  CYP1A2 inducer
- Target-based classification of drugs > Protein kinases > Receptor tyrosine kinases (RTK) > INSR family > INSR (CD220)
- Drug metabolizing enzymes and transporters [br08309.html] > Drug metabolizing enzymes

Cross-references
- PubChem: 47206395
